AVEN (apoptosis, caspase activation inhibitor)
Signalling relations curated in SPIKE. Organism: Homo sapiens.

- Upstream: ATM activates (+) AVEN by phosphorylation [Guo 2008, PMID 18571408]
- Downstream: AVEN activates (+) ATM by physical interaction [Guo 2008, PMID 18571408]
- Interacts with: APAF1 [PMID 10949025]